EC 6.3.2.35: D-alanine--D-serine ligase

Reaction catalysed:
- D-serine + D-alanine + ATP = D-alanyl-D-serine + ADP + phosphate + H(+)
Comments:
- The product of this enzyme, D-alanyl-D-serine, can be incorporated into the peptidoglycan pentapeptide instead of the usual D-alanyl-D-alanine dipeptide, which is formed by EC 6.3.2.4, D-alanine--D-alanine ligase.
- The resulting peptidoglycan does not bind the glycopeptide antibiotics vancomycin and teicoplanin, conferring resistance on the bacteria.
Class: Ligases (EC 6.-.-.-) > Forming carbon-nitrogen bonds (EC 6.3.-.-) > Acid--amino-acid ligases (peptide synthases) (EC 6.3.2.-)
Rhea reactions: D-serine + D-alanine + ATP = D-alanyl-D-serine + ADP + phosphate + H(+) (RHEA:27706)
Cofactors recorded on its proteins: Mg(2+) (2), Mn(2+) (2)
Pathways recorded on its proteins:
- Cell wall biogenesis; peptidoglycan biosynthesis (1)

Swiss-Prot proteins (2 in 2 organisms):
- Enterococcus casseliflavus (Enterococcus flavescens): vanC2 (Q47720)
- Enterococcus gallinarum: vanC1 (P29753)
